Regulated entity: THOC5
Type: protein
Organism: Homo sapiens
Identifier: Q13769
Protein name: THO complex subunit 5

Curated causal relations that act on it:
- PRKCA (Protein kinase C alpha type) up-regulates THOC5 by phosphorylation at Ser6 (sKKRKPKV), Ser5 (sSKKRKPK).
  Evidence (PMID 15221008; Homo sapiens, macrophage, monocyte): We conclude m-csf-mediated activation of pkcalpha can potentiate fmip action to initiate survival/differentiation signaling.